RPLP2P3 (Homo sapiens): relations recorded in Comparative Toxicogenomics Database

RPLP2P3 is affected by Copper [PMID 24690739]; chloropicrin [PMID 26352163]; disulfiram [PMID 24690739].